Pathway figure: RAC1 signaling in tumor cells: RAC1 signaling in tumors cells and the involvement of the RAC1 protein in tumorigenesis and drug-resistance as presented in the review
Paper: RAC1 Takes the Lead in Solid Tumors. Pradip De, et al. Cells. 2019 May;8(5):382. PMC6562738, F5
Text mining of the figure suggests these Homo sapiens genes: SRC, TIAM1, PREX1, GRB2, CRK, RAC1, GIP, PAK1, PAK3, PAK2, BCL2, MTOR

Caption: RAC1 signaling in tumor cells: RAC1 signaling in tumors cells and the involvement of the RAC1 protein in tumorigenesis and drug-resistance as presented in the review. (A) represents the RAC1 signaling pathway. RAC1 cycles between an inactive-GDP-bound form, and an active-GTP-bound form. Signals from cell surface receptors, for example, G-protein coupled receptors (GPCRs), receptor tyrosine kinases (RTKs), and integrins (alpha, beta) converge on the guanine nucleotide exchange factors (GEFS: VAV, TIAM, PREX), which converts RAC1 into its active state. Once activated, RAC1 can bind to a wide range of effectors, which in turn influence both a variety of oncogenic phenotypes like proliferation/survival, actin remodeling/migration, metastasis, and angiogenesis in tumor cells. In the process of functions mentioned above within tumor cells, RAC1 signals are closely knit to both the PI3K-AKT and the RAS-MAPK pathways integrating extracellular stimulations with oncogenic alterations. Other mechanisms, such as the stabilization of the active form of RAC1 by sumoylation or sequestration of the inactive form by guanine nucleotide dissociation factors (GDIs), can also influence the level of RAC1 signaling. Schematic illustration of RAC1 signaling pathways and functions of its effectors are presented. Green font represents signaling events following phosphorylation-mediated activation of the protein. The red font represents signaling events following phosphorylation-mediated inactivation of the protein. The blue border represents adaptor protein, the orange border represents GDP state/inactivating phosphorylation, the green border represents activated phosphorylation, the yellow border represents metastatic pathway, the yellow arrows represent metastatic pathway network, the green arrows represent proliferation/survival network, and the red line represents inhibition of signals. (B) illustrates the involvement of RAC1 in tumorigenesis and drug-resistance: RAS signaling-mediated tumorigenesis and the RAC1-PAK1 pathway-mediated resistance against RAS–RAF-MEK pathway-targeted drugs in cancers has been illustrated. RAC1 plays a cardinal role in the development of drug-resistance, especially in BRAF-mediated cancers like melanoma in which the development of resistance to BRAF inhibitors like vemurafenib, debrafenib, and encorafenib for a certain time leads to the hyper-activation of RAC1. The hyper-activation of RAC1 may either occur in the presence of upstream RTK-activation or due to the accompanying amplification or hot-stop mutation of RAC1. Under hyper-activation of RAC1, the RAC1-GTP activates PAK1, leading to the downstream activation of MEK and bypassing the upstream BRAF inhibition.
